Transcription factor: kni (knirps)
Organism: Drosophila melanogaster
Source: DroID transcription factor to gene interactions

Targets from REDfly-18-JAN-11 (4):
Kr, eve, hry, Ubx

Targets from modENCODE-24-JAN-11 (52):
shn, mir-ban, CG34214, ftz, upd1, sca, spri, bnb, dunk, comm2, zen, bard, run, CheA84a, CG15876, tutl, gt, Vps8, Nrt, CG11018, D2hgdh, CG7884, Dll, hydra, mir-277,
mir-10, SdhAL, amos, CG13713, CG14492, CREG, sfl, cic, CG16815, CG8112, CG18540, siz, sisA, tld, kni, halo, CG13653, bnk, CG16813, Elba2, CG18132, BNIP3, CG13921, wntD, CG15480,
phtm, mir-34
